MNXR96356: Tungsten bispterin guanine dinucleotide synthase (single GDP)

Reaction: GTP (MNXM1103553) + Tungsten bispterin cofactor (MNXM148529) = diphosphate (MNXM11) + Tungsten bispterin cofactor mono-guanine dinucleotide (MNXM148530)
Not balanced or not checked.

The same reaction in each source database:
- BiGG BWCOGDS1 (Tungsten bispterin guanine dinucleotide synthase (single GDP)): Tungsten bispterin cofactor mono-guanine dinucleotide + Diphosphate = Tungsten bispterin cofactor + GTP C10H12N5O14P3 + H+
